Chitin degradation in Yersinia pseudotuberculosis serotype I (strain IP32953)

Class: Glycan degradation

Member: Chitooligosaccharide deacetylase, gene chbG (YPTB2927), UniProt Q667R4, EC 3.5.1.105
  N,N'-diacetylchitobiose + H2O = N-acetyl-beta-D-glucosaminyl-(1->4)-D-glucosamine + acetate [RHEA:27469]
  diacetylchitobiose-6'-phosphate + H2O = N'-monoacetylchitobiose-6'-phosphate + acetate [RHEA:35083]
  Cofactors: Mg(2+)
  Location: Cytoplasm
  Function: Involved in the degradation of chitin. ChbG is essential for growth on the acetylated chitooligosaccharides chitobiose and chitotriose but is dispensable for growth on cellobiose and chitosan dimer, the deacetylated form of chitobiose. Deacetylation of chitobiose-6-P and chitotriose-6-P is necessary for both the activation of the chb promoter by the regulatory protein ChbR and the hydrolysis of phosphorylated beta-glucosides by the phospho-beta-glucosidase ChbF. Catalyzes the removal of only one acetyl group from chitobiose-6-P to yield monoacetylchitobiose-6-P, the inducer of ChbR and the substrate of ChbF.
  Evidence for the pathway: by sequence model
